Cold shock-like protein CspB (cspB, b1557, UniProt P36995)

Organism: Escherichia coli K-12 MG1655
General function: transcription, DNA-templated

Gene Ontology
Function: cytoplasm; regulation of transcription, DNA-templated; response to cold; RNA binding; single-stranded DNA binding; transcription, DNA-templated